MNXR102447: Aminophospholipid translocase (pe1801829Z12Z), extracellular

Reaction: Phosphatidylethanolamine (18:0/18:2(9Z,12Z)) [side 1] + H(+) [side 2] + ADP [side 2] + phosphate [side 2] = Phosphatidylethanolamine (18:0/18:2(9Z,12Z)) [side 2] + ATP [side 2] + H2O [side 2]
Mass and charge balanced. Transport between compartments.
Compounds:
- Phosphatidylethanolamine (18:0/18:2(9Z,12Z)) (MNXM146443; biggM:pe1801829Z12Z)
- H(+) (MNXM1; mnx:PROTON), H, charge 1, SMILES [H+]
- ADP (MNXM40333; chebi:456216), C10H12N5O10P2, charge -3, SMILES NC1=NC=NC2=C1N=CN2[C@@H]1O[C@H](COP(=O)([O-])OP(=O)([O-])[O-])[C@@H](O)[C@H]1O
- phosphate (MNXM9; chebi:43474), HO4P, charge -2, SMILES [H]OP(=O)([O-])[O-]
- ATP (MNXM3; chebi:30616), C10H12N5O13P3, charge -4, SMILES NC1=NC=NC2=C1N=CN2[C@@H]1O[C@H](COP(=O)([O-])OP(=O)([O-])OP(=O)([O-])[O-])[C@@H](O)[C@H]1O
- H2O (WATER; mnx:WATER), H2O, charge 0, SMILES [H]O[H]

The same reaction in each source database:
- BiGG PE1801829Z12Zt (Aminophospholipid translocase (pe1801829Z12Z), extracellular): ADP C10H12N5O10P2 [cytosol] + H+ [cytosol] + Phosphate [cytosol] + Phosphatidylethanolamine (18:0/18:2(9Z,12Z)) [extracellular] = ATP C10H12N5O13P3 [cytosol] + H2O H2O [cytosol] + Phosphatidylethanolamine (18:0/18:2(9Z,12Z)) [cytosol]
- ModelSEED rxn34430 (Aminophospholipid translocase (pe1801829Z12Z), extracellular; Aminophospholipid translocase (pe1801829Z12Z); R_PE1801829Z12Zt): H2O [inside] + ATP [inside] + phosphatidylethanolamine (18:0/18:2(9Z,12Z)) [inside] = ADP [inside] + Phosphate [inside] + H+ [inside] + phosphatidylethanolamine (18:0/18:2(9Z,12Z)) [outside]
